protein shisa-6/7/8/9
KEGG ortholog K28895
Symbol: SHISA6_7_8_9

[Genes in model organisms]
- Homo sapiens (human): SHISA6, SHISA8, SHISA7, SHISA9
- Rattus norvegicus (rat): Shisa9, Shisa8, Shisa6, Shisa7
